Biosynthetic pathway of carotenoids in the leaves of higher plants
Astaxanthin: Past, Present, and Future. Yasuhiro Nishida, et al. Mar Drugs. 2023 Oct;21(10):514. PMC10608541, F10

Biosynthetic pathway of carotenoids in the leaves of higher plants. Plant-type enzymes are shown with green letters, while bacterial enzymes and fungal enzymes that can catalyze in this pathway are written in pink and red, respectively.
